Organism: Bos taurus
Type: enzyme
General function: Energy production and conversion
Specific function: Core subunit of the mitochondrial membrane respiratory chain NADH dehydrogenase (Complex I) that is believed to belong to the minimal assembly required for catalysis. Complex I functions in the transfer of electrons from NADH to the respiratory chain. The immediate electron acceptor for the enzyme is believed to be ubiquinone.

## Associated metabolites
Ubiquinol; QH2; NADH; Ubiquinone; Ubiquinol-6

Protein: NADH-ubiquinone oxidoreductase chain 2 (gene ND2, UniProt Q45MY2, BMDBP00346)